TENASCIN
Organism: Homo sapiens
Source: CellChatDB, pathway

Members (6):
SDC1, SDC4, TNC, TNN, TNR, TNXB